EC 3.4.24.27: thermolysin

Reaction catalysed:
- Preferential cleavage: Xaa-|-Leu > Xaa-|-Phe
Other names: Bacillus thermoproteolyticus neutral proteinase
Comments:
- A thermostable extracellular metalloendopeptidase containing four calcium ions.
- Enzymes that may be species variants of thermolysin are reported from Micrococcus caseolyticus and Aspergillus oryzae.
- Closely related but distinct enzymes are aeromonolysin, pseudolysin, bacillolysin, aureolysin and mycolysin.
- Belongs to peptidase family M4.
- Formerly EC 3.4.24.4.
Class: Hydrolases (EC 3.-.-.-) > Acting on peptide bonds (peptidases) (EC 3.4.-.-) > Metalloendopeptidases (EC 3.4.24.-)
Cofactors recorded on its proteins: Ca(2+) (5), Zn(2+) (5)

Swiss-Prot proteins (5 in 5 organisms):
- Alicyclobacillus acidocaldarius subsp. acidocaldarius (Bacillus acidocaldarius): Q43880
- Bacillus caldolyticus: npr (Q59193)
- Bacillus sp. (strain EA1): npr (Q59223)
- Bacillus thermoproteolyticus: npr (P00800)
- Geobacillus stearothermophilus (Bacillus stearothermophilus): nprS (P43133)
